# 3,4-dihydroxy-L-phenylalanine:oxygen 2,3-oxidoreductase (recyclizing)
KEGG reaction R04600

## Equation
Stizolobinate + NADH + H+ <=> 5-(L-Alanin-3-yl)-2-hydroxy-cis,cis-muconate 6-semialdehyde + NAD+

## Compounds
- NAD+ (C00003, C21H28N7O14P2)
- NADH (C00004, C21H29N7O14P2)
- H+ (C00080, H)
- 5-(L-Alanin-3-yl)-2-hydroxy-cis,cis-muconate 6-semialdehyde (C04797, C9H11NO6)
- Stizolobinate (C06048, C9H9NO6)

## Substrate-product pairs
- NAD+ / NADH (RC00001)
- 5-(L-Alanin-3-yl)-2-hydroxy-cis,cis-muconate 6-semialdehyde / Stizolobinate (RC00260)

## Pathways
- Tyrosine metabolism (map00350)

## Enzymes
- stizolobinate synthase (EC 1.13.11.30)

## Comment
- possibly two-step reaction
- following after R02076
